Peptidoglycan biosynthesis in Chlamydia trachomatis serovar D (strain ATCC VR-885 / DSM 19411 / UW-3/Cx)

Class: Cell wall biogenesis

Member: Phospho-N-acetylmuramoyl-pentapeptide-transferase, gene mraY (CT_757), UniProt O84762, EC 2.7.8.13
  UDP-N-acetyl-alpha-D-muramoyl-L-alanyl-gamma-D-glutamyl-meso-2,6-diaminopimeloyl-D-alanyl-D-alanine + di-trans,octa-cis-undecaprenyl phosphate = di-trans,octa-cis-undecaprenyl diphospho-N-acetyl-alpha-D-muramoyl-L-alanyl-D-glutamyl-meso-2,6-diaminopimeloyl-D-alanyl-D-alanine + UMP [RHEA:28386]
  Cofactors: Mg(2+)
  Location: Cell inner membrane; Multi-pass membrane protein
  Function: Catalyzes the initial step of the lipid cycle reactions in the biosynthesis of the cell wall peptidoglycan: transfers peptidoglycan precursor phospho-MurNAc-pentapeptide from UDP-MurNAc-pentapeptide onto the lipid carrier undecaprenyl phosphate, yielding undecaprenyl-pyrophosphoryl-MurNAc-pentapeptide, known as lipid I.
  Evidence for the pathway: by sequence model
Member: UDP-N-acetylglucosamine 1-carboxyvinyltransferase, gene murA (CT_455), UniProt O84461, EC 2.5.1.7
  phosphoenolpyruvate + UDP-N-acetyl-alpha-D-glucosamine = UDP-N-acetyl-3-O-(1-carboxyvinyl)-alpha-D-glucosamine + phosphate [RHEA:18681]
  Location: Cytoplasm
  Function: Cell wall formation. Adds enolpyruvyl to UDP-N-acetylglucosamine.
  Evidence for the pathway: by sequence model
Member: UDP-N-acetylenolpyruvoylglucosamine reductase, gene murB (CT_831), UniProt P0CD77, EC 1.3.1.98
  UDP-N-acetyl-alpha-D-muramate + NADP(+) = UDP-N-acetyl-3-O-(1-carboxyvinyl)-alpha-D-glucosamine + NADPH + H(+) [RHEA:12248]
  Cofactors: FAD
  Location: Cytoplasm
  Function: Cell wall formation.
Member: Bifunctional enzyme MurC/Ddl, gene murC/ddl (CT_762), UniProt O84767, EC 6.3.2.8, 6.3.2.4
  UDP-N-acetyl-alpha-D-muramate + L-alanine + ATP = UDP-N-acetyl-alpha-D-muramoyl-L-alanine + ADP + phosphate + H(+) [RHEA:23372]
  2 D-alanine + ATP = D-alanyl-D-alanine + ADP + phosphate + H(+) [RHEA:11224]
  Cofactors: Mg(2+), Mn(2+)
  Location: Cytoplasm
  Function: Cell wall formation.
Member: UDP-N-acetylmuramoylalanine--D-glutamate ligase, gene murD (CT_758), UniProt O84763, EC 6.3.2.9
  UDP-N-acetyl-alpha-D-muramoyl-L-alanine + D-glutamate + ATP = UDP-N-acetyl-alpha-D-muramoyl-L-alanyl-D-glutamate + ADP + phosphate + H(+) [RHEA:16429]
  Location: Cytoplasm
  Function: Cell wall formation. Catalyzes the addition of glutamate to the nucleotide precursor UDP-N-acetylmuramoyl-L-alanine (UMA).
  Evidence for the pathway: by sequence model
Member: UDP-N-acetylmuramoyl-L-alanyl-D-glutamate--2,6-diaminopimelate ligase, gene murE (CT_269), UniProt O84271, EC 6.3.2.13
  UDP-N-acetyl-alpha-D-muramoyl-L-alanyl-D-glutamate + meso-2,6-diaminopimelate + ATP = UDP-N-acetyl-alpha-D-muramoyl-L-alanyl-gamma-D-glutamyl-meso-2,6-diaminopimelate + ADP + phosphate + H(+) [RHEA:23676]
  Cofactors: Mg(2+)
  Location: Cytoplasm
  Function: Catalyzes the addition of meso-diaminopimelic acid to the nucleotide precursor UDP-N-acetylmuramoyl-L-alanyl-D-glutamate (UMAG) in the biosynthesis of bacterial cell-wall peptidoglycan.
  Evidence for the pathway: by sequence model
Member: UDP-N-acetylglucosamine--N-acetylmuramyl-(pentapeptide) pyrophosphoryl-undecaprenol N-acetylglucosamine transferase, gene murG (CT_761), UniProt O84766, EC 2.4.1.227
  di-trans,octa-cis-undecaprenyl diphospho-N-acetyl-alpha-D-muramoyl-L-alanyl-D-glutamyl-meso-2,6-diaminopimeloyl-D-alanyl-D-alanine + UDP-N-acetyl-alpha-D-glucosamine = di-trans,octa-cis-undecaprenyl diphospho-[N-acetyl-alpha-D-glucosaminyl-(1->4)]-N-acetyl-alpha-D-muramoyl-L-alanyl-D-glutamyl-meso-2,6-diaminopimeloyl-D-alanyl-D-alanine + UDP + H(+) [RHEA:31227]
  Location: Cell inner membrane; Peripheral membrane protein; Cytoplasmic side
  Evidence for the pathway: by sequence model
Member: Probable lipid II flippase MurJ, gene murJ (CT_624), UniProt Q46378
  Location: Cell inner membrane; Multi-pass membrane protein
  Function: Involved in peptidoglycan biosynthesis. Transports lipid-linked peptidoglycan precursors from the inner to the outer leaflet of the cytoplasmic membrane.
  Evidence for the pathway: by similarity
